Reaction: a 3-oxo-C87-trans-keto-mycolate-[pks13] + CO2 + CoA + AMP = a trans-keto-C61-meroacyl-adenylate + polyketide synthase PKS13 + 2-carboxyhexacosanoyl-CoA
Not balanced or not checked.
Compounds:
- a 3-oxo-C87-trans-keto-mycolate-[pks13] (MNXM10092; metacycM:3-oxo-C87-trans-keto-mycolate-pks13), C86H165O3*, charge 0, SMILES [*]C(=O)C(CCCCCCCCCCCCCCCCCCCCCCCCCC)C(=O)CCCCCCCCCCCCCCCCC1CC1C(C)CCCCCCCCCCCCCCCCC(=O)C(C)CCCCCCCCCCCCCCCCC
- CO2 (MNXM13; chebi:16526), CO2, charge 0, SMILES O=C=O
- CoA (MNXM727276; chebi:57287), C21H32N7O16P3S, charge -4, SMILES CC(C)(COP(=O)([O-])OP(=O)([O-])OC[C@H]1O[C@@H](N2C=NC3=C2N=CN=C3N)[C@H](O)[C@@H]1OP(=O)([O-])[O-])[C@@H](O)C(=O)NCCC(=O)NCCS
- AMP (MNXM728294; chebi:456215), C10H12N5O7P, charge -2, SMILES NC1=NC=NC2=C1N=CN2[C@@H]1O[C@H](COP(=O)([O-])[O-])[C@@H](O)[C@H]1O
- a trans-keto-C61-meroacyl-adenylate (MNXM11199; metacycM:CPD1G-408), C70H127N5O9P, charge -1, SMILES CCCCCCCCCCCCCCCCCC(C)C(=O)CCCCCCCCCCCCCCCCC(C)C1CC1CCCCCCCCCCCCCCCCCCC(=O)OP(=O)([O-])OC[C@H]1O[C@@H](N2C=NC3=C(N)N=CN=C32)[C@H](O)[C@@H]1O
- polyketide synthase PKS13 (MNXM145874; metacycM:Polyketide-synthase-PKS13), H4*, charge 0, SMILES [H][*]([H])([H])[H]
- 2-carboxyhexacosanoyl-CoA (MNXM5459; chebi:83578), C48H81N7O19P3S, charge -5, SMILES CCCCCCCCCCCCCCCCCCCCCCCCC(C(=O)[O-])C(=O)SCCNC(=O)CCNC(=O)[C@H](O)C(C)(C)COP(=O)([O-])OP(=O)([O-])OC[C@H]1O[C@@H](N2C=NC3=C2N=CN=C3N)[C@H](O)[C@@H]1OP(=O)([O-])[O-]

The same reaction in each source database:
- MetaCyc: a trans-keto-C61-meroacyl-adenylate + 2-carboxycerotoyl-CoA + polyketide synthase PKS13 => a 3-oxo-C87-trans-keto-mycolate-[pks13] + CO2 + coenzyme A + AMP

Names: trans-keto-meroacyl-AMP transferase
EC numbers: 2.3.1
Source identifiers: MetaCyc RXN1G-297
MetaNetX MNXR123532
